Reaction: PMF [side 1] + a carbohydrate [side 1] = PMF [side 2] + a carbohydrate [side 2]
Mass and charge balanced. Transport between compartments.

The same reaction in each source database:
- ModelSEED: H+ [outside] + Carbohydrates [outside] = H+ [inside] + Carbohydrates [inside]

Names: TRANS-RXNAVI-27173.ce

Source identifiers: ModelSEED rxn29790
MetaNetX MNXR179006
